Signaling events mediated by HDAC Class II
Signed pathway graph from NCI-PID. Organism: Homo sapiens.
Genes (26): ANKRA2, BCL6, CAMK4, ESR1, GATA1, GATA2, GNB1, GNG2, GRK2, HDAC10, HDAC11, HDAC3, HDAC4, HDAC5, HDAC6, HDAC7, HDAC9, HSP90AA1, MEF2C, NR3C1, RFXANK, SRF, SUMO1, UBE2I, YWHAB, YWHAE

HDAC4 activates or gives rise to (+) HDAC4
HDAC5 activates or gives rise to (+) HDAC5
HDAC6 activates or gives rise to (+) HDAC6
HDAC4/ANKRA2 is a complex of ANKRA2, HDAC4
HDAC5/ANKRA2 is a complex of ANKRA2, HDAC5
GATA1/HDAC5 is a complex of HDAC5, GATA1
GATA1/HDAC4 is a complex of HDAC4, GATA1
HDAC5/RFXANK is a complex of RFXANK, HDAC5
HDAC4/RFXANK is a complex of RFXANK, HDAC4
HDAC5/YWHAB is a complex of YWHAB, HDAC5
HDAC5/YWHAB suppresses (-) nuclear import (process)
HDAC4/YWHAB is a complex of YWHAB, HDAC4
HDAC4/YWHAB suppresses (-) nuclear import (process)
HDAC4/14-3-3 E is a complex of YWHAE, HDAC4
HDAC4/14-3-3 E suppresses (-) nuclear import (process)
HDAC5/14-3-3 E is a complex of YWHAE, HDAC5
HDAC5/14-3-3 E suppresses (-) nuclear import (process)
HDAC5/BCL6/BCoR is a complex of BCL6/BCoR, HDAC5
HDAC4/CaMK II delta B is a complex of CaMK II delta B, HDAC4
HDAC4/CaMK II delta B activates or gives rise to (+) HDAC4/CaMK II delta B
HDAC4/ER alpha is a complex of ESR1, HDAC4
GATA2/HDAC5 is a complex of HDAC5, GATA2
G beta/gamma/HDAC5 is a complex of ADRBK1, GNB1/GNG2, HDAC5
HDAC Class II activates or gives rise to (+) Histones
Histones activates or gives rise to (+) Histones
Histones promotes (+) positive regulation of chromatin silencing (process)
HDAC6/HDAC11 is a complex of HDAC11, HDAC6
HDAC7 activates or gives rise to (+) HDAC7
HDAC7/HDAC3 is a complex of HDAC3, HDAC7
Hsp90/HDAC6 is a complex of HSP90AA1, HDAC6
NPC activates or gives rise to (+) Ran/GTP/Exportin 1/HDAC4
Glucocorticoid receptor/Hsp90/HDAC6 is a complex of NR3C1, Hsp90/HDAC6
Glucocorticoid receptor/Hsp90/HDAC6 activates or gives rise to (+) Glucocorticoid receptor/Hsp90/HDAC6
HDAC4/HDAC3/SMRT (N-CoR2) is a complex of SMRT (N-CoR2), HDAC3, HDAC4
HDAC4/SRF is a complex of CAMK4, SRF, HDAC4
Tubulin/HDAC6 is a complex of HDAC6, Tubulin
Tubulin/HDAC6 promotes (+) cell motility (process)
HDAC4/Ubc9 is a complex of UBE2I, HDAC4
HDAC4/MEF2C is a complex of HDAC4/HDAC3/SMRT (N-CoR2), HDAC4/Ubc9, MEF2C, HDAC4
HDAC10 activates or gives rise to (+) HDAC10
HDAC9 activates or gives rise to (+) HDAC9
Ran/GTP/Exportin 1/HDAC4 is a complex of HDAC4, Ran/GTP/Exportin 1
SUMO1/HDAC4 is a complex of NPC/RanGAP1/SUMO1/Ubc9, SUMO1, Ran/GTP/Exportin 1/HDAC4
Ran/GTP/Exportin 1 is a complex of SUMO1, Ran/GTP/Exportin 1/HDAC4